ModelSEED biochemistry: compounds

N-acetyl-alpha-neuraminosyl-(2->3)-beta-D-galactosyl-(1->4)-[alpha-L-fucosyl-(1->3)]-N-acetyl-beta-D-glucosaminyl-(1->3)-beta-D-galactosyl-(1->4)-beta-D-glucosyl-(1<->1')-ceramide (cpd41656): formula C47H76N3O35R2, charge -1; SMILES *C(=O)N[C@@H](CO[C@@H]1O[C@H](CO)[C@@H](O[C@@H]2O[C@H](CO)[C@H](O)[C@H](O[C@@H]3O[C@H](CO)[C@@H](O[C@@H]4O[C@H](CO)[C@H](O)[C@H](O[C@]5(C(=O)[O-])C[C@H](O)[C@@H](NC(C)=O)[C@H]([C@H](O)[C@H](O)CO)O5)[C@H]4O)[C@H](O[C@@H]4O[C@@H](C)[C@@H](O)[C@@H](O)[C@@H]4O)[C@H]3NC(C)=O)[C@H]2O)[C@H](O)[C@H]1O)[C@@H](*)O; synonyms III3FucIV3NeuAc-nLc4Cer(1-); alpha-Neup5Ac-(2->3)-beta-D-Galp-(1->4)-[alpha-L-Fucp-(1->3)]-beta-D-GlcpNAc-(1->3)-beta-D-Galp-(1->4)-beta-D-Glcp-(1<->1')-Cer(1-); ChEBI 90392; reaction: GDP-beta-L-fucose + a neolactoside IV(3)-alpha-NeuAc-nLc4Cer <=> GDP + H+ + N-acetyl-alpha-neuraminosyl-(2->3)-beta-D-galactosyl-(1->4)-[alpha-L-fucosyl-(1->3)]-N-acetyl-beta-D-glucosaminyl-(1->3)-beta-D-galactosyl-(1->4)-beta-D-glucosyl-(1<->1')-ceramide (rxn52614)
1-(3,5-dichloro-2,6-dihydroxy-4-methoxyphenyl)hexan-1-one (cpd41657): formula C13H16Cl2O4, charge 0; SMILES CCCCCC(=O)c1c(O)c(Cl)c(OC)c(Cl)c1O; InChIKey VUDQSRFCCHQIIU-UHFFFAOYSA-N; synonyms 2,4-dichloro-6-hexanoyl-5-hydroxy-3-methoxyphenolate; DIF 1(1-); DIF-1(1-); differentiation-inducing factor 1(1-); differentiation-inducing factor-1(1-); ChEBI 90397; reaction: S-Adenosyl-L-methionine + (3,5-dichloro-2,4,6-trihydroxyphenyl)hexan-1-one <=> S-Adenosyl-homocysteine + 1-(3,5-dichloro-2,6-dihydroxy-4-methoxyphenyl)hexan-1-one (rxn52615)
5-hydroxymethyl-dUMP (cpd41660): formula C10H13N2O9P, charge -2; SMILES O=c1[nH]c(=O)n([C@H]2C[C@H](O)[C@@H](COP(=O)([O-])[O-])O2)cc1CO; InChIKey WEBVWKFGRVLCNS-XLPZGREQSA-L; ChEBI 90409; reaction: H2O + 5-10-Methylenetetrahydrofolate + dUMP <=> Tetrahydrofolate + 5-hydroxymethyl-dUMP (rxn52619)
long chain 2-acyl-3-O-[alpha-D-galactosyl-(1->6)-beta-D-galactosyl]-sn-glycerol (cpd41664): formula C16H27O14R, charge 0; SMILES *C(=O)O[C@H](CO)CO[C@@H]1O[C@H](CO[C@H]2O[C@H](CO)[C@H](O)[C@H](O)[C@H]2O)[C@H](O)[C@H](O)[C@H]1O; ChEBI 90469; reaction: H2O + long chain 1,2-diacyl-3-O-[alpha-D-galactosyl-(1->6)-beta-D-galactosyl]-sn-glycerol <=> Carboxylic acid + long chain 2-acyl-3-O-[alpha-D-galactosyl-(1->6)-beta-D-galactosyl]-sn-glycerol (rxn52623)
long chain 2-acyl-3-O-beta-D-galactosyl-sn-glycerol (cpd41665): formula C10H17O9R, charge 0; SMILES *C(=O)O[C@H](CO)CO[C@@H]1O[C@H](CO)[C@H](O)[C@H](O)[C@H]1O; ChEBI 90475; reaction: H2O + MGDG <=> Carboxylic acid + long chain 2-acyl-3-O-beta-D-galactosyl-sn-glycerol (rxn52624)
2-octanoyl-3-O-beta-D-galactosyl-sn-glycerol (cpd41666): formula C17H32O9, charge 0; SMILES CCCCCCCC(=O)O[C@H](CO)CO[C@@H]1O[C@H](CO)[C@H](O)[C@H](O)[C@H]1O; InChIKey NNHSWMTXJFHTRP-XUGNVDHISA-N; synonyms (2R)-1-(beta-D-galactopyranosyloxy)-3-hydroxypropan-2-yl octanoate; ChEBI 90481; reaction: H2O + 1,2-dioctanoyl-3-O-beta-D-galactosyl-sn-glycerol => H+ + octanoate + 2-octanoyl-3-O-beta-D-galactosyl-sn-glycerol (rxn52626)
2-octanoyl-3-O-[alpha-D-galactosyl-(1->6)-beta-D-galactosyl]-sn-glycerol (cpd41667): formula C23H42O14, charge 0; SMILES CCCCCCCC(=O)O[C@H](CO)CO[C@@H]1O[C@H](CO[C@H]2O[C@H](CO)[C@H](O)[C@H](O)[C@H]2O)[C@H](O)[C@H](O)[C@H]1O; InChIKey UVNIQDKRRGDKJW-JNGHOCHBSA-N; synonyms (2R)-1-[(6-O-alpha-D-galactopyranosyl-beta-D-galactopyranosyl)oxy]-3-hydroxypropan-2-yl octanoate; ChEBI 90493; reaction: H2O + 1,2-dioctanoyl-3-O-[alpha-D-galactosyl-(1->6)-beta-D-galactosyl]-sn-glycerol => H+ + octanoate + 2-octanoyl-3-O-[alpha-D-galactosyl-(1->6)-beta-D-galactosyl]-sn-glycerol (rxn52627)
C-terminal S-[(2E,6E)-farnesyl]-L-cysteine residue (cpd41669): formula C18H30NO2RS, charge 0; SMILES *[NH2+][C@@H](CSC/C=C(\C)CC/C=C(\C)CCC=C(C)C)C(=O)[O-]; synonyms C-terminal S-[(2E,6E)-farnesyl]-L-cysteine(1-) residue; S-[(2E,6E)-farnesyl]-L-cysteino(1-) group; ChEBI 90510
C-terminal S-[(2E,6E)-farnesyl]-L-cysteine methyl ester residue (cpd41670): formula C19H33NO2RS, charge 1; SMILES *[NH2+][C@@H](CSC/C=C(\C)CC/C=C(\C)CCC=C(C)C)C(=O)OC; ChEBI 90511
ganglioside GP1c (cpd41671): formula C85H130N7O63R2, charge -5; SMILES *C(=O)N[C@@H](CO[C@@H]1O[C@H](CO)[C@@H](O[C@@H]2O[C@H](CO)[C@H](O[C@@H]3O[C@H](CO)[C@H](O)[C@H](O[C@@H]4O[C@H](CO)[C@H](O)[C@H](O[C@]5(C(=O)[O-])C[C@H](O)[C@@H](NC(C)=O)[C@H]([C@H](O)[C@@H](CO)O[C@]6(C(=O)[O-])C[C@H](O)[C@@H](NC(C)=O)[C@H]([C@H](O)[C@H](O)CO)O6)O5)[C@H]4O)[C@H]3NC(C)=O)[C@H](O[C@]3(C(=O)[O-])C[C@H](O)[C@@H](NC(C)=O)[C@H]([C@H](O)[C@@H](CO)O[C@]4(C(=O)[O-])C[C@H](O)[C@@H](NC(C)=O)[C@H]([C@H](O)[C@@H](CO)O[C@]5(C(=O)[O-])C[C@H](O)[C@@H](NC(C)=O)[C@H]([C@H](O)[C@H](O)CO)O5)O4)O3)[C@H]2O)[C@H](O)[C@H]1O)[C@@H](*)O; synonyms alpha-Neup5Ac-(2->8)-alpha-Neup5Ac-(2->3)-beta-Galp-(1->3)-beta-GalpNAc-(1->4)-[alpha-Neup5Ac-(2->8)-alpha-Neup5Ac-(2->8)-alpha-Neup5Ac-(2->3)]-beta-Galp-(1->4)-beta-Glcp-(1<->1')-Cer(5-); ChEBI 90512; reaction: H2O + ganglioside GP1c <=> Neu5Ac + ganglioside GQ1c (rxn52642)
ganglioside GQ1c (cpd41672): formula C74H114N6O55R2, charge -4; SMILES *C(=O)N[C@@H](CO[C@@H]1O[C@H](CO)[C@@H](O[C@@H]2O[C@H](CO)[C@H](O[C@@H]3O[C@H](CO)[C@H](O)[C@H](O[C@@H]4O[C@H](CO)[C@H](O)[C@H](O[C@]5(C(=O)[O-])C[C@H](O)[C@@H](NC(C)=O)[C@H]([C@H](O)[C@H](O)CO)O5)[C@H]4O)[C@H]3NC(C)=O)[C@H](O[C@]3(C(=O)[O-])C[C@H](O)[C@@H](NC(C)=O)[C@H]([C@H](O)[C@@H](CO)O[C@]4(C(=O)[O-])C[C@H](O)[C@@H](NC(C)=O)[C@H]([C@H](O)[C@@H](CO)O[C@]5(C(=O)[O-])C[C@H](O)[C@@H](NC(C)=O)[C@H]([C@H](O)[C@H](O)CO)O5)O4)O3)[C@H]2O)[C@H](O)[C@H]1O)[C@@H](*)O; synonyms alpha-Neup5Ac-(2->3)-beta-Galp-(1->3)-beta-GalpNAc-(1->4)-[alpha-Neup5Ac-(2->8)-alpha-Neup5Ac-(2->8)-alpha-Neup5Ac-(2->3)]-beta-Galp-(1->4)-beta-Glcp-(1<->1')-Cer(4-); ChEBI 90513; reaction: H2O + ganglioside GP1c <=> Neu5Ac + ganglioside GQ1c (rxn52642)
1-beta-D-galactosyl-dodecanoyl-sn-glycerol (cpd41673): formula C9H16O8R2, charge 0; SMILES *OC[C@@H](CO[C@@H]1O[C@H](CO)[C@H](O)[C@H](O)[C@H]1O)O*; synonyms monododecanoyl-1-(beta-D-galactosyl)-sn-glycerol; monododecanoyl-1-O-beta-D-galactopyranosyl-sn-glycerol; ChEBI 90514; reaction: H2O + 1-beta-D-galactosyl-2,3-didodecanoyl-sn-glycerol <=> H+ + ddca + 1-beta-D-galactosyl-dodecanoyl-sn-glycerol (rxn52645)
dodecanoyl-3-beta-D-galactosyl-sn-glycerol (cpd41674): formula C9H16O8R2, charge 0; SMILES *OC[C@H](CO[C@@H]1O[C@H](CO)[C@H](O)[C@H](O)[C@H]1O)O*; synonyms monododecanoyl-3-(beta-D-galactosyl)-sn-glycerol; monododecanoyl-3-O-beta-D-galactopyranosyl-sn-glycerol; ChEBI 90515; reaction: H2O + 1,2-didodecanoyl-3-beta-D-galactosyl-sn-glycerol <=> H+ + ddca + dodecanoyl-3-beta-D-galactosyl-sn-glycerol (rxn52646)
1-(9S,13S-12-oxo-10,15Z-phytodienoyl)-2-(7Z,10Z,13Z)-hexadecatrienoyl-3-O-(beta-D-galactosyl)-sn-glycerol (cpd41675): formula C43H68O11, charge 0; SMILES CC/C=C\C/C=C\C/C=C\CCCCCC(=O)O[C@H](COC(=O)CCCCCCC[C@H]1C=CC(=O)[C@H]1C/C=C\CC)CO[C@@H]1O[C@H](CO)[C@H](O)[C@H](O)[C@H]1O; InChIKey CWRWJDAEKWYUJT-CGKXPTHNSA-N; synonyms (2S)-1-(beta-D-galactopyranosyloxy)-3-[(8-{(1S,5S)-4-oxo-5-[(2Z)-pent-2-en-1-yl]cyclopent-2-en-1-yl}octanoyl)oxy]propan-2-yl (7Z,10Z,13Z)-hexadeca-7,10,13-trienoate; ChEBI 90577; reaction: H2O + 1-(9S,13S-12-oxo-10,15Z-phytodienoyl)-2-(7Z,10Z,13Z)-hexadecatrienoyl-3-O-(beta-D-galactosyl)-sn-glycerol => H+ + 12-OPDA + 2-(7Z,10Z,13Z)-hexadecatrienoyl-3-O-(beta-D-galactosyl)-sn-glycerol (rxn52649)
2-(7Z,10Z,13Z)-hexadecatrienoyl-3-O-(beta-D-galactosyl)-sn-glycerol (cpd41676): formula C25H42O9, charge 0; SMILES CC/C=C\C/C=C\C/C=C\CCCCCC(=O)O[C@H](CO)CO[C@@H]1O[C@H](CO)[C@H](O)[C@H](O)[C@H]1O; InChIKey LJVATEUJGAWSPM-DKFDWSOISA-N; synonyms (2R)-1-(beta-D-galactopyranosyloxy)-3-hydroxypropan-2-yl (7Z,10Z,13Z)-hexadeca-7,10,13-trienoate; ChEBI 90578; reaction: H2O + 1-(9S,13S-12-oxo-10,15Z-phytodienoyl)-2-(7Z,10Z,13Z)-hexadecatrienoyl-3-O-(beta-D-galactosyl)-sn-glycerol => H+ + 12-OPDA + 2-(7Z,10Z,13Z)-hexadecatrienoyl-3-O-(beta-D-galactosyl)-sn-glycerol (rxn52649)
L-beta-isoaspartate residue (cpd41677): formula C4H5NO3R2, charge 0; SMILES *[NH2+][C@@H](CC(*)=O)C(=O)[O-]; ChEBI 90596
L-isoaspartate alpha-methyl ester residue (cpd41678): formula C5H7NO3R2, charge 0; SMILES *N[C@@H](CC(*)=O)C(=O)OC; ChEBI 90598
uridylyl-L-tyrosine residue (cpd41679): formula C18H20N3O10PR2, charge 0; SMILES *[NH2+][C@@H](Cc1ccc(OP(=O)([O-])OC[C@H]2O[C@@H](n3ccc(=O)[nH]c3=O)[C@H](O)[C@@H]2O)cc1)C(*)=O; ChEBI 90602
decanoylglycerol (cpd41680): formula C3H6O3R2, charge 0; SMILES *OCC(CO)O*; synonyms monocaprin; ChEBI 90605; reaction: H2O + 1,2-didecanoylglycerol <=> H+ + Decanoate + decanoylglycerol (rxn52654)
dAMP residue (cpd41681): formula C10H11N5O5PR2, charge -1; SMILES *O[C@H]1C[C@H](n2cnc3c(N)ncnc32)O[C@@H]1COP(*)(=O)[O-]; synonyms dAMP(1-) residue; ChEBI 90615
N(6)-methyl-dAMP residue (cpd41682): formula C11H13N5O5PR2, charge -1; SMILES *O[C@H]1C[C@H](n2cnc3c(NC)ncnc32)O[C@@H]1COP(*)(=O)[O-]; synonyms N(6)-methyl-dAMP(1-) residue; ChEBI 90616
ribonucleotide residue (cpd41683): formula C5H7O6PR3, charge -1; SMILES *O[C@H]1[C@@H](O)[C@H](*)O[C@@H]1COP(*)(=O)[O-]; ChEBI 90675
2'-O-methylribonucleotide residue (cpd41684): formula C6H9O6PR3, charge -1; SMILES *O[C@H]1[C@@H](OC)[C@H](*)O[C@@H]1COP(*)(=O)[O-]; ChEBI 90676
11-oxo-(5Z,8Z,12E,14Z)-eicosatetraenoate (cpd41686): formula C20H29O3, charge -1; SMILES CCCCC/C=C\C=C\C(=O)C/C=C\C/C=C\CCCC(=O)[O-]; InChIKey SFIBXKABWRNYKQ-RLZWZWKOSA-M; synonyms (5Z,8Z,12E,14Z)-11-oxoicosa-5,8,12,14-tetraenoate; 11-KETE; 11-KETE(1-); 11-keto-ETE; 11-oxo-(5Z,8Z,12E,14Z)-icosatetraenoate; 11-oxo-ETE; MetaCyc CPD-24629; ChEBI 90697; reaction: NAD + 11(R)-HETE <=> NADH + H+ + 11-oxo-(5Z,8Z,12E,14Z)-eicosatetraenoate (rxn52663)
20-hydroxy-lipoxin A4 (cpd41687): formula C20H31O6, charge -1; SMILES O=C([O-])CCC[C@H](O)[C@H](O)/C=C/C=C/C=C\C=C\[C@@H](O)CCCCCO; InChIKey JGHYLPPTOXKEKH-HYQAYTNRSA-M; synonyms ((5S,6R,7E,9E,11Z,13E,15S)-5,6,15-trihydroxyicosa-7,9,11,13-tetraenoate)-5,6,15,20-tetrahydroxyicosa-7,9,11,13-tetraenoate; ChEBI 90707; reaction: O2 + LXA4 + reduced [NADPH--hemoprotein reductase] <=> H2O + H+ + 20-hydroxy-lipoxin A4 + oxidized [NADPH--hemoprotein reductase] (rxn52665)
20-hydroxy-lipoxin B4 (cpd41688): formula C20H31O6, charge -1; SMILES O=C([O-])CCC[C@H](O)/C=C/C=C\C=C\C=C\[C@@H](O)[C@@H](O)CCCCCO; InChIKey ZOMUODAIBQTYLE-CFQAQKEBSA-M; synonyms (5S,6E,8Z,10E,12E,14R,15S)-5,14,15,20-tetrahydroxyicosa-6,8,10,12-tetraenoate; ChEBI 90711; reaction: O2 + LXB4 + reduced [NADPH--hemoprotein reductase] <=> H2O + H+ + 20-hydroxy-lipoxin B4 + oxidized [NADPH--hemoprotein reductase] (rxn52666)
5,20-dihydroxy-(6E,8Z,11Z,14Z)-eicosatetraenoate (cpd41689): formula C20H31O4, charge -1; SMILES O=C([O-])CCCC(O)/C=C/C=C\C/C=C\C/C=C\CCCCCO; InChIKey IWYJGYZCHKEPCK-DHYYJNSCSA-M; synonyms (+/-)5,20-diHETE; (6E,8Z,11Z,14Z)-5,20-dihydroxyicosa-6,8,11,14-tetraenoate; (6E,8Z,11Z,14Z)-5,20-dihydroxyicosatetraenoate; 5,20-diHETE; 5,20-dihydroxy-(6E,8Z,11Z,14Z)-icosatetraenoate; 5,20-dihydroxy-6E,8Z,11Z,14Z-eicosatetraenoate; 5,20-dihydroxy-6E,8Z,11Z,14Z-icosatetraenoate; MetaCyc 5-20-DiHETE; ChEBI 90715; reaction: O2 + 5-hydroxy-(6E,8Z,11Z,14Z)-eicosatetraenoate + reduced [NADPH--hemoprotein reductase] <=> H2O + H+ + 5,20-dihydroxy-(6E,8Z,11Z,14Z)-eicosatetraenoate + oxidized [NADPH--hemoprotein reductase] (rxn52667)
8-hydroxy-(5Z,9E,11Z,14Z)-eicosatetraenoate (cpd41690): formula C20H31O3, charge -1; SMILES CCCCC/C=C\C/C=C\C=C\C(O)C/C=C\CCCC(=O)[O-]; InChIKey NLUNAYAEIJYXRB-HEJOTXCHSA-M; synonyms (+/-)8-HETE; (5Z,9E,11Z,14Z)-8-hydroxyicosa-5,9,11,14-tetraenoate; 8-HETE; 8-hydroxy-5Z,9E,11Z,14Z-eicosatetraenoate; 8-hydroxy-5Z,9E,11Z,14Z-icosatetraenoate; MetaCyc 8-HETE; ChEBI 90716; reaction: O2 + 8-hydroxy-(5Z,9E,11Z,14Z)-eicosatetraenoate + reduced [NADPH--hemoprotein reductase] <=> H2O + H+ + 8,20-dihydroxy-(5Z,9E,11Z,14Z)-eicosatetraenoate + oxidized [NADPH--hemoprotein reductase] (rxn52668)